Main fermentative pathways in Lachancea thermotolerans, highlighting key enzymes and metabolic inhibitors used in this study
Metabolic-inhibitor profiling links phenotype and transcriptome of Lachancea thermotolerans to wine fermentation chemistry. Samuel Jimena-López, et al. Food Chem (Oxf). 2025 Dec;11(NA). PMC12481100, F1

Schematic representation of the main fermentative pathways in Lachancea thermotolerans, highlighting key enzymes and metabolic inhibitors used in this study. Pyruvate is decarboxylated by pyruvate decarboxylase (PDC) to acetaldehyde, which is then reduced to ethanol via alcohol dehydrogenase (ADH) or oxidized to acetate by aldehyde dehydrogenase (ALD). A portion of pyruvate is converted into lactate by lactate dehydrogenase (LDH), while glycerol is synthesized through the dihydroxyacetone phosphate pathway involving triosephosphate isomerase (TPI) and glycerol-3-phosphate dehydrogenase (GPD). Additional key enzymes include mitochondrial NADH dehydrogenase and cytochrome c oxidase (electron transport chain), as well as monocarboxylate transporters (MCTs: JEN1, ADY2) responsible for lactic acid export. The inhibitory effects of gossypol (GOS), oxamate (OXA), fomepizole (FMZ), quercetin (QRC), syrosingopine (SYR), reserpine (RES), metformin (MET), disulfiram (DSF), sodium azide (AZS), and methylisothiazolinone (MIT) on these pathways are illustrated. Adapted and modified from Hranilović et al. (2018)
